# Fusarin C
KEGG compound C19243

Properties:
  Formula: C23H29NO7
  Exact mass: 431.1944
  Mol weight: 431.48

Cross-references:
  CAS: 79748-81-5
  PubChem: 124489915
  KNApSAcK: C00016336
